Relations of Homo sapiens IL1RAPL1 in Comparative Toxicogenomics Database, through Pathway Commons
This database curates links between chemicals and genes. Its gene-to-gene pairs are inferred by rule, often only because both genes are linked to the same chemical, so the cited papers may not show a direct effect.

IL1RAPL1 has its expression controlled by NOG [PMID 27188386].
IL1RAPL1 is affected by BKM120 [PMID 36139627]; aflatoxin B1 [PMID 27153756]; atrazine [PMID 22378314]; benzo[a]pyrene [PMID 27901495]; benzo[e]pyrene [PMID 30157460]; bisphenol A [PMID 31601247]; cadmium atom [PMID 24376830]; dorsomorphin [PMID 27188386]; entinostat [PMID 26272509, 27188386]; ethylbenzene [PMID 33438815]; fulvestrant [PMID 31601247]; methapyrilene [PMID 30157460]; methylmercury chloride [PMID 28001369]; p-chloromercuribenzoic acid [PMID 27188386]; panobinostat [PMID 26272509, 27188386]; phenylmercury acetate [PMID 26272509, 27188386]; sotorasib [PMID 36139627]; sunitinib [PMID 31533062]; temozolomide [PMID 31758290]; toluene [PMID 33438815]; trametinib [PMID 36139627]; trichostatin A [PMID 24935251, 26272509, 27188386]; valproic acid [PMID 23179753, 24383497, 25979313, 26272509, 27188386, 28001369 and 1 more]; vorinostat [PMID 27188386]; xylene [PMID 33438815].